Hydrocortisone
Mus musculus, Comparative Toxicogenomics Database, MeSH D006854

Hydrocortisone results in decreased expression of protein:
- Cd40, Cd80, Cd86, Icam1, Il2ra, Ly75 (PMID 15086553)
- Il4, Il5 (PMID 7988651)

Hydrocortisone results in increased activity of protein:
- Casp3 (PMID 15086553)
- Nr3c1 (PMID 12871829)
- Tat (PMID 16267830)

Hydrocortisone results in decreased secretion of protein:
- Csf2, Tnf (PMID 15086553)

Hydrocortisone results in increased expression of protein:
- Fas (PMID 15086553)

Hydrocortisone analog binds to protein:
- Nr3c1 (PMID 926113)

Hydrocortisone results in increased expression of mRNA:
- Tsc22d3 (PMID 26647222)

Interactions in context:
- AKR1D1 protein alternative form results in increased reduction of Hydrocortisone (PMID 30928400)
- [AKR1D1 protein alternative form results in increased reduction of Hydrocortisone] which results in increased chemical synthesis of 5-dihydrocortisol (PMID 30928400)
- AKR1D1 protein results in increased reduction of Hydrocortisone (PMID 30928400)
- Fluoxetine promotes the reaction [Hydrocortisone results in increased activity of NR3C1 protein] (PMID 12871829)
- Diethylnitrosamine inhibits the reaction [Hydrocortisone results in increased activity of TAT protein] (PMID 16267830)
- o-Aminoazotoluene inhibits the reaction [Hydrocortisone results in increased activity of TAT protein] (PMID 16267830)
- 3-phenoxybenzoic acid inhibits the reaction [Hydrocortisone results in increased expression of TSC22D3 mRNA] (PMID 26647222)
- [barium chloride results in increased abundance of Barium] inhibits the reaction [Hydrocortisone results in increased expression of TSC22D3 mRNA] (PMID 29957541)
- [cobaltous chloride results in increased abundance of Cobalt] inhibits the reaction [Hydrocortisone results in increased expression of TSC22D3 mRNA] (PMID 29957541)
- [cupric chloride results in increased abundance of Copper] inhibits the reaction [Hydrocortisone results in increased expression of TSC22D3 mRNA] (PMID 29957541)
- cyhalothrin inhibits the reaction [Hydrocortisone results in increased expression of TSC22D3 mRNA] (PMID 26647222)
- DDT inhibits the reaction [Hydrocortisone results in increased expression of TSC22D3 mRNA] (PMID 26647222)
- Dichlorodiphenyl Dichloroethylene inhibits the reaction [Hydrocortisone results in increased expression of TSC22D3 mRNA] (PMID 26647222)
- [lead nitrate results in increased abundance of Lead] inhibits the reaction [Hydrocortisone results in increased expression of TSC22D3 mRNA] (PMID 29957541)
- [Lithium Chloride results in increased abundance of Lithium] inhibits the reaction [Hydrocortisone results in increased expression of TSC22D3 mRNA] (PMID 29957541)
- Methoxychlor inhibits the reaction [Hydrocortisone results in increased expression of TSC22D3 mRNA] (PMID 26647222)
- Mifepristone inhibits the reaction [Hydrocortisone results in increased expression of TSC22D3 mRNA] (PMID 26647222)
- N-dichlorofluoromethylthio-N',N'-dimethyl-N-p-tolylsulfamide inhibits the reaction [Hydrocortisone results in increased expression of TSC22D3 mRNA] (PMID 26647222)
- o,p'-DDT inhibits the reaction [Hydrocortisone results in increased expression of TSC22D3 mRNA] (PMID 26647222)
- resmethrin inhibits the reaction [Hydrocortisone results in increased expression of TSC22D3 mRNA] (PMID 26647222)
- [stannous chloride results in increased abundance of Tin] inhibits the reaction [Hydrocortisone results in increased expression of TSC22D3 mRNA] (PMID 29957541)
- [zinc chloride results in increased abundance of Zinc] inhibits the reaction [Hydrocortisone results in increased expression of TSC22D3 mRNA] (PMID 29957541)
- UCN2 protein results in increased abundance of Hydrocortisone (PMID 16330704)

Effects on cell and tissue processes:
- [PRKAR1A gene mutant form results in increased activation of protein kinase A activity] which results in increased secretion of Hydrocortisone, in Plasma (PMID 29367455)
- Calcitriol inhibits the reaction [Hydrocortisone results in increased adipose tissue development], in Bone Marrow, Stromal Cells, Cells, Cultured (PMID 9564879)
- Calcitriol inhibits the reaction [Hydrocortisone results in increased adipose tissue development], in Bone Marrow, Stromal Cells, Cell Line (PMID 9564879)
- Hydrocortisone results in increased adipose tissue development, in Bone Marrow, Stromal Cells, Cells, Cultured (PMID 9564879)
- Hydrocortisone results in increased adipose tissue development, in Bone Marrow, Stromal Cells, Cell Line (PMID 9564879)
- Hydrocortisone results in increased apoptotic DNA fragmentation, in Thymus Gland, Thymocytes (PMID 11840161)
- Hydrocortisone results in increased apoptotic DNA fragmentation, in Langerhans Cells (PMID 15086553)
- Hydrocortisone results in increased apoptotic process, in Thymus Gland, Thymocytes (PMID 11840161)
- Hydrocortisone results in increased apoptotic process, in Langerhans Cells (PMID 15086553)
- Hydrocortisone results in decreased cell differentiation, in Epidermis (PMID 1165448)
- Hydrocortisone results in decreased cell population proliferation, in Liver (PMID 6461370)
- Hydrocortisone results in decreased cell population proliferation, in Mast Cells, Cell Line (PMID 10335920)
- [Polychlorinated Biphenyls results in increased cortisol biosynthetic process] which results in increased abundance of Hydrocortisone, in Plasma (PMID 31026535)
- [[Benzo(a)pyrene co-treated with 4-(N-methyl-N-nitrosamino)-1-(3-pyridyl)-1-butanone] affects metabolic process] which affects the abundance of Hydrocortisone, in Feces (PMID 33939976)
